ACTR3 (Homo sapiens): relations recorded in Comparative Toxicogenomics Database
This database curates links between chemicals and genes. Its gene-to-gene pairs are inferred by rule, often only because both genes are linked to the same chemical, so the cited papers may not show a direct effect.

ACTR3 has its expression controlled by INS [PMID 28628672]; NOG [PMID 27188386].
ACTR3 is affected by 17beta-hydroxy-5alpha-androstan-3-one [PMID 29581250]; 3-isobutyl-1-methyl-7H-xanthine [PMID 28628672]; 4,4'-sulfonyldiphenol [PMID 34186270]; Arsenic Trioxide [PMID 15894607, 22521957, 25419056]; Bisphenol B [PMID 34186270]; Copper [PMID 20971185]; acetylsalicylic acid [PMID 11906190]; acrolein [PMID 32699268]; aflatoxin B1 [PMID 27153756]; all-trans-retinoic acid [PMID 15894607, 33167477]; alpha-pinene [PMID 32699268]; aristolochic acid A [PMID 33212167]; benzatropine [PMID 34122009]; benzo[a]pyrene diol epoxide I [PMID 19150397]; bis(2-ethylhexyl) phthalate [PMID 31163220]; bisphenol A [PMID 21786754, 24532171, 28628672, 29275510, 30903817, 34947998]; bisphenol F [PMID 34186270]; butyric acid [PMID 34581912]; cadmium atom [PMID 35301059]; cannabidiol [PMID 34122009]; cisplatin [PMID 27392435]; clozapine [PMID 34122009]; copper(II) sulfate [PMID 19549813]; cyclosporin A [PMID 20106945, 25562108]; dexamethasone [PMID 28628672].
ACTR3 is affected by dicrotophos [PMID 28302478]; dorsomorphin [PMID 27188386]; ethyl methanesulfonate [PMID 23649840]; hydrogen peroxide [PMID 20044591, 21179406]; indometacin [PMID 28628672]; ivermectin [PMID 32959892]; methyl methanesulfonate [PMID 23649840]; methylmercury chloride [PMID 28001369]; ozone [PMID 32699268]; paracetamol [PMID 21420995]; temozolomide [PMID 31758290]; tert-butyl hydroperoxide [PMID 15336504]; theophylline [PMID 16083514]; valproic acid [PMID 23179753, 25979313, 27188386, 29154799]; volatile organic compound [PMID 32699268].